A biochemical reaction

Equation:
sn-Glycerol 3-phosphate + D-Glucose <=> Glycerol + D-Glucose 6-phosphate

Compounds:
- D-Glucose (C00031, C6H12O6)
- D-Glucose 6-phosphate (C00092, C6H13O9P)
- sn-Glycerol 3-phosphate (C00093, C3H9O6P)
- Glycerol (C00116, C3H8O3)

Substrate-product pairs:
- D-Glucose / D-Glucose 6-phosphate (RC00017)
- sn-Glycerol 3-phosphate / Glycerol (RC00017)

This reaction is sn-glycerol-3-phosphate:D-glucose 6-phosphotransferase.
KEGG reaction R00850

Enzymes:
- glycerol-3-phosphate---glucose phosphotransferase (EC 2.7.1.142)

Cross-references:
- RHEA: 21291
